pantetheine-phosphate adenylyltransferase (CAB4, UniProt P53332)

Organism: Saccharomyces cerevisiae S288C
EC: 2.7.7.3

Function:
Reversibly transfers an adenylyl group from ATP to 4'-phosphopantetheine, yielding dephospho-CoA (dPCoA) and pyrophosphate (By similarity). Plays a role in the physiological regulation of the intracellular CoA concentration.

Reactions catalysed:
4'-phosphopantetheine + Adenosine triphosphate + Hydrogen Ion => Pyrophosphate + Dephospho-CoA